RHEA:21840: N(6),N(6)-dimethyl-L-lysyl-[histone] + S-adenosyl-L-methionine = N(6),N(6),N(6)-trimethyl-L-lysyl-[histone] + S-adenosyl-L-homocysteine + H(+)

Participants:
- N(6),N(6)-dimethyl-L-lysyl-[histone]: GENERIC:15914; reactive part N(6),N(6)-dimethyl-L-lysine residue (CHEBI:61976)
- S-adenosyl-L-methionine [S-adenosyl-L-methionine zwitterion]: CHEBI:59789; formula C15H23N6O5S, charge 1; SMILES C[S+](CC[C@H]([NH3+])C(=O)[O-])C[C@H]1O[C@@H](n2cnc3c(N)ncnc32)[C@H](O)[C@@H]1O
- N(6),N(6),N(6)-trimethyl-L-lysyl-[histone]: GENERIC:15915; reactive part N(6),N(6),N(6)-trimethyl-L-lysine residue (CHEBI:61961)
- S-adenosyl-L-homocysteine [S-adenosyl-L-homocysteine zwitterion]: CHEBI:57856; formula C14H20N6O5S, charge 0; SMILES Nc1ncnc2c1ncn2[C@@H]1O[C@H](CSCC[C@H]([NH3+])C(=O)[O-])[C@@H](O)[C@H]1O
- H(+) [hydron]: CHEBI:15378; formula H, charge 1; SMILES [H+]
Reaction SMILES (left to right): *N[C@@H](CCCC[NH+](C)C)C(*)=O.C[S+](CC[C@H]([NH3+])C(=O)[O-])C[C@H]1O[C@@H](N2C=NC3=C2N=CN=C3N)[C@H](O)[C@@H]1O>>*N[C@@H](CCCC[N+](C)(C)C)C(*)=O.NC1=NC=NC2=C1N=CN2[C@@H]1O[C@H](CSCC[C@H]([NH3+])C(=O)[O-])[C@@H](O)[C@H]1O.[H+]
Status: approved, chemically balanced.
Specific form of: N(6),N(6)-dimethyl-L-lysyl-[protein] + S-adenosyl-L-methionine = N(6),N(6),N(6)-trimethyl-L-lysyl-[protein] + S-adenosyl-L-homocysteine + H(+) (RHEA:54200)
General form of 7 reaction(s):
- N(6),N(6)-dimethyl-L-lysyl(4)-[histone H3] + S-adenosyl-L-methionine = N(6),N(6),N(6)-trimethyl-L-lysyl(4)-[histone H3] + S-adenosyl-L-homocysteine + H(+) (RHEA:60272)
- N(6),N(6)-dimethyl-L-lysyl(9)-[histone H3] + S-adenosyl-L-methionine = N(6),N(6),N(6)-trimethyl-L-lysyl(9)-[histone H3] + S-adenosyl-L-homocysteine + H(+) (RHEA:60288)
- N(6),N(6)-dimethyl-L-lysyl(27)-[histone H3] + S-adenosyl-L-methionine = N(6),N(6),N(6)-trimethyl-L-lysyl(27)-[histone H3] + S-adenosyl-L-homocysteine + H(+) (RHEA:60304)
- N(6),N(6)-dimethyl-L-lysyl(36)-[histone H3] + S-adenosyl-L-methionine = N(6),N(6),N(6)-trimethyl-L-lysyl(36)-[histone H3] + S-adenosyl-L-homocysteine + H(+) (RHEA:60320)
- N(6),N(6)-dimethyl-L-lysyl(79)-[histone H3] + S-adenosyl-L-methionine = N(6),N(6),N(6)-trimethyl-L-lysyl(79)-[histone H3] + S-adenosyl-L-homocysteine + H(+) (RHEA:60340)
- N(6),N(6)-dimethyl-L-lysyl(20)-[histone H4] + S-adenosyl-L-methionine = N(6),N(6),N(6)-trimethyl-L-lysyl(20)-[histone H4] + S-adenosyl-L-homocysteine + H(+) (RHEA:61992)
- N(6),N(6)-dimethyl-L-lysyl(37)-[histone H3] + S-adenosyl-L-methionine = N(6),N(6),N(6)-trimethyl-L-lysyl(37)-[histone H3] + S-adenosyl-L-homocysteine + H(+) (RHEA:67120)

Literature: PMID:24396869
